MNXR132969: medium-chain acyl-CoA dehydrogenase

Reaction: Reduced acceptor (MNXM1102420) + trans-2-ene-4-Decynoyl-CoA (MNXM169272) = 4-Decynoyl-CoA (MNXM166347) + Acceptor (MNXM8975)
Not balanced or not checked.
Compounds:
- Reduced acceptor (MNXM1102420; sabiorkM:3063)
- trans-2-ene-4-Decynoyl-CoA (MNXM169272; sabiorkM:20887)
- 4-Decynoyl-CoA (MNXM166347; sabiorkM:20799)
- Acceptor (MNXM8975; keggC:C00028)
EC numbers: 1.3.8.7 (medium-chain acyl-CoA dehydrogenase)

The same reaction in each source database:
- SABIO-RK 6816: Acceptor + 4-Decynoyl-CoA = Reduced acceptor + trans-2-ene-4-Decynoyl-CoA
